Ortholog: intercellular adhesion molecule 2
KEGG ortholog K06523
Symbol: ICAM2, CD102

## Pathways
Cell adhesion molecules (map04514)
IgSF CAM signaling (map04517)
Integrin signaling (map04518)
Natural killer cell mediated cytotoxicity (map04650)

## Functional classification
KEGG Orthology (KO) > Brite Hierarchies > Protein families: signaling and cellular processes > Cell adhesion molecules
KEGG Orthology (KO) > Brite Hierarchies > Protein families: signaling and cellular processes > CD molecules
KEGG Orthology (KO) > Brite Hierarchies > Protein families: signaling and cellular processes > Lectins
Cell adhesion molecules > Immunoglobulin superfamily > ICAM
CD molecules > Proteins
Lectins > I-type lectins (Siglecs)

## Genes in model organisms
Homo sapiens (human): ICAM2
Mus musculus (house mouse): Icam2
Rattus norvegicus (rat): Icam2

## References
Staunton DE et al. Functional cloning of ICAM-2, a cell adhesion ligand for LFA-1 homologous to ICAM-1. Nature 339:61-4 (1989) PMID:2497351
Kotovuori A et al. ICAM-2 and a peptide from its binding domain are efficient activators of leukocyte adhesion and integrin affinity. J Immunol 162:6613-20 (1999)
